# CCNT1
Type: protein
Organism: Homo sapiens
Identifier: O60563
Protein name: Cyclin-T1

Curated causal relations that act on it:
1. MAML1 (Mastermind-like protein 1) up-regulates CCNT1 by relocalization.
  Evidence (PMID 15546612; Homo sapiens): Cycc:cdk8 and cyct1:cdk9/p-tefb are recruited with notch and associated coactivators (mam, skip) to the hes1 promoter in signaling cells.
2. PLK1 (Serine/threonine-protein kinase PLK1) down-regulates the activity of CCNT1 by phosphorylation at Ser564 (KTYSLSSsFSSSSST).
  Evidence (PMID 23977272; Homo sapiens, HEK-293T cell): Further analysis indicated that Plk1 could phosphorylate cyclin T1 at Ser564 and inhibit the kinase activity of cyclin T1/Cdk9 complex on phosphorylation of the C-terminal domain (CTD) of RNA polymerase II.